Regulator: pertuzumab
Type: antibody
Organism: Homo sapiens
Identifier: DB06366

Targets:
- pertuzumab (antibody) down-regulates the activity of ERBB2 by binding. PMID 15093539